Key therapeutic targets in the pathogenesis of autoimmune diseases
Targeted Immunotherapy for Autoimmune Disease. Seung Min Jung, et al. Immune Netw. 2022 Feb;22(1):e9. PMC8901705, F1

Autoimmune inflammation involves the dysregulated activation of immune cells, inflammatory cytokines, and intracellular signaling molecules. Key molecules in the inflammatory pathway are therapeutic targets for the treatment of autoimmune diseases.

Possible Homo sapiens genes, matched automatically to the figure's text: CD19, CD38, GC, JAK1, JAK2, JAK3, TYK2, TNF, IL1B, IL21R, APC, CD86, CD40, CD80, IL23R, ICOS, CD28, CTLA4
Possible Mus musculus genes, matched automatically to the figure's text: Cd19, Cd38, Gc, Jak1, Jak2, Jak3, Tyk2, Tnf, Icosl, Il21r, Apc, Cd86, Cd40, Cd80, Icos, Cd28, Ctla4
